2 reactions in ModelSEED biochemistry, ordered through shared intermediates.

1. O2 + 2-Oxoglutarate + Ciliatine => CO2 + Succinate + 1-Hydroxy-2-aminoethylphosphonate
  (2-aminoethyl)phosphonate,2-oxoglutarate:oxygen oxidoreductase (1-hydroxylating), rxn40458; EC 1.14.11.46
2. O2 + 1-Hydroxy-2-aminoethylphosphonate => Phosphate + Glycine + 2 H+
  2-amino-1-hydroxyethylphosphonate:oxygen 1-oxidoreductase (glycine-forming), rxn40456; EC 1.13.11.78

These steps belong to the MetaCyc pathway 2-aminoethylphosphonate degradation III.
Classes: ; Phosphorus Compound Metabolism; Inorganic Nutrient Metabolism; Degradation/Utilization/Assimilation